Organism: Clostridium botulinum (strain Loch Maree / Type A3)

Member: Elongation factor P, gene efp (CLK_1287), UniProt B1KT65
  Location: Cytoplasm
  Function: Involved in peptide bond synthesis. Stimulates efficient translation and peptide-bond synthesis on native or reconstituted 70S ribosomes in vitro. Probably functions indirectly by altering the affinity of the ribosome for aminoacyl-tRNA, thus increasing their reactivity as acceptors for peptidyl transferase.
  Evidence for the pathway: by sequence model

Pathway: polypeptide chain elongation (protein biosynthesis) in Clostridium botulinum (strain Loch Maree / Type A3).
